Possible Homo sapiens genes, matched automatically to the figure's text: SNHG7, XIST, TLR4, MYD88, MIR146A, MT-CO2, MEG3, NEK7, NLRP3, NEAT1, DLX6-AS1, RMRP, ZFAS1, IL1B, TXNIP, GSDMD
Possible Mus musculus genes, matched automatically to the figure's text: Snhg7, Xist, Myd88, mt-Co2, Meg3, Nek7, Nlrp3, Neat1, Rmrp, Zfas1, Mir33, Txnip, Gsdmd

Caption: ncRNAs involved in activation of NLRP3 inflammasomes in inflammatory diseases. ncRNAs can regulate both of the two signal for the activation of NLRP3. In the signal 1 step, multiple molecules or inflammatory cytokines activate NF-κB pathway to up-regulate NLRP3, pro-IL-1β, pro-IL-18. Various miRNAs could regulate NF-κB pathway or target components of NF-κB pathway. Several lncRNAs was found to regulate NF-κB pathway as miRNAs’ sponge. The signal 2 is motivated by various endogenous and exogenous stimuli, including ATP, crystals radiation, microbial PAMPs and endogenous DAMPs. These stimuli can induce the activation of diverse molecular and cellular signaling pathways, including K+ efflux, lysosomal damage, ROS generation and mitochondrial dysfunction, which are involved in the activation of the NLRP3 inflammasome. In addition, autophagy has interaction with inflammasomes activation. Various miRNAs, several lncRNAs and circRNAs were found to target components or activation signals of NLRP3 inflammasome pathways.
Paper: Non-Coding RNAs: Master Regulators of Inflammasomes in Inflammatory Diseases. Wei Wang, et al. J Inflamm Res. 2021;14:5023-5050. PMC8490125, F3
Pathway figure: Non-Coding RNAs: Master Regulators of Inflammasomes in Inflammatory Diseases
